Pathway: glycolysis
Organism: Cicer arietinum (Chickpea) (Garbanzo)

Class: Carbohydrate degradation

Sub-pathway: D-glyceraldehyde 3-phosphate and glycerone phosphate from D-glucose
Step 4 of 4: Fructose-bisphosphate aldolase, cytoplasmic isozyme, gene ALDC, UniProt O65735, EC 4.1.2.13
  beta-D-fructose 1,6-bisphosphate = D-glyceraldehyde 3-phosphate + dihydroxyacetone phosphate [RHEA:14729]
  Location: Cytoplasm
